2,3-Dihydroxy-4'-chlorobiphenyl
KEGG compound C06586

Properties
  Formula: C12H9ClO2
  Exact mass: 220.0291
  Mol weight: 220.65

Reactions
  cis-2,3-Dihydro-2,3-dihydroxy-4'-chlorobiphenyl + NAD+ <=> 2,3-Dihydroxy-4'-chlorobiphenyl + NADH + H+ (R05241, EC 1.3.1.56)
  2,3-Dihydroxy-4'-chlorobiphenyl + Oxygen <=> 2-Hydroxy-6-oxo-6-(4'-chlorophenyl)-hexa-2,4-dienoate (R05245, EC 1.13.11.39)

Pathways
  Dioxin degradation (map00621)
  Metabolic pathways (map01100)
  Microbial metabolism in diverse environments (map01120)
  Degradation of aromatic compounds (map01220)

Modules
  Biphenyl degradation, biphenyl => 2-oxopent-4-enoate + benzoate (M00543)

Cross-references
  PubChem: 8814
  ChEBI: 28979
  J-GLOBAL: J681.467K
